Reduced-Factor-F420 (cpd28067) in ModelSEED biochemistry

formula C19H22N3O11PR, charge -1; SMILES *C(=O)[C@H](C)OP(=O)([O-])OC[C@@H](O)[C@@H](O)[C@@H](O)CN1c2cc(O)ccc2Cc2c1[nH]c(=O)[nH]c2=O

Synonyms: a reduced coenzyme F420; a reduced cofactor F420; a reduced factor 420

MetaCyc Reduced-Factor-F420

Formed in:
- H+ + 5,10-Methylenetetrahydromethanopterin + Oxidized-Factor-F420 <=> 5,10-Methenyltetrahydromethanopterin + Reduced-Factor-F420 (rxn17255, EC 1.5.98.1, 1.5.99.9)
- 5-Methyl-H4SPT + Oxidized-Factor-F420 <=> 5,10-Methylene-H4SPT + Reduced-Factor-F420 (rxn20187, EC 1.5.98.-, 1.5.99.-)
- 5-Methyl-H4MPT + Oxidized-Factor-F420 <=> 5,10-Methylenetetrahydromethanopterin + Reduced-Factor-F420 (rxn20192, EC 1.5.98.2, 1.5.99.11)
- H+ + 5,10-Methylene-H4SPT + Oxidized-Factor-F420 <=> methenyl-tetrahydrosarcinapterin + Reduced-Factor-F420 (rxn20214, EC 1.5.99.-)
- L-Lactaldehyde + Oxidized-Factor-F420 <=> 2-Oxopropanal + Reduced-Factor-F420 (rxn20835, EC 1.1.1.-, 1.1.98.5)
- beta-D-Glucose 6-phosphate + Oxidized-Factor-F420 <=> 6-phospho-D-glucono-1-5-lactone + Reduced-Factor-F420 (rxn21606, EC 1.1.98.2)
- H+ + Oxidized-Factor-F420 + 2,4,6-trinitrophenol hydride-Meisenheimer complex <=> Reduced-Factor-F420 + 2,4,6-TNP (rxn41358, EC 1.3.98.M5)
- Formate + H+ + Oxidized-Factor-F420 <=> CO2 + Reduced-Factor-F420 (rxn41775, EC 1.17.98.3)
- 3 H2O + H2S + 3 Oxidized-Factor-F420 <=> Sulfite + 3 Reduced-Factor-F420 (rxn42669, EC 1.8.98.3)
- 2 H+ + CoM + HTP + 2 Oxidized-Factor-F420 + 2 Reduced-ferredoxins <=> CoM-S-S-CoB + 2 Oxidized-ferredoxins + 2 Reduced-Factor-F420 (rxn43076, EC 1.8.98.4)
- Oxidized-Factor-F420 + 2,4,6-trinitrophenol dihydride-Meisenheimer complex, aci-nitro form <=> Reduced-Factor-F420 + 2,4,6-trinitrophenol hydride-Meisenheimer complex (rxn46304, EC 1.3.98.-)
- H2 + Oxidized-Factor-F420 <=> Reduced-Factor-F420 (rxn46893, EC 1.12.98.1)
- Oxidized-Factor-F420 + Secondary-Alcohols <=> LONG-CHAIN-KETONE + Reduced-Factor-F420 (rxn47773)
- ETR-Quinols + Oxidized-Factor-F420 <=> ETR-Quinones + Reduced-Factor-F420 (rxn48254, EC 1.1.98.4)
Consumed in:
- Methanophenazine + Reduced-Factor-F420 <=> Dihydromethanophenazine + Oxidized-Factor-F420 (rxn24614, EC 1.5.98.3)
- 12-Dehydrotetracycline + Reduced-Factor-F420 <=> Tetracycline + Oxidized-Factor-F420 (rxn41977, EC 1.3.98.4)
- O2 + 2 Reduced-Factor-F420 <=> 2 H2O + 2 Oxidized-Factor-F420 (rxn42219, EC 1.5.3.22)
- Reduced-Factor-F420 + 2,4-dinitrophenol hydride sigma-complex <=> H+ + Oxidized-Factor-F420 + 2,4-dinitrocyclohexan-1-one (rxn44605)
- 5a,11a-Dehydrooxytetracycline + Reduced-Factor-F420 <=> Oxytetracycline + Oxidized-Factor-F420 (rxn45932)
- 2 Oxidized-ferredoxins + Reduced-Factor-F420 <=> 2 H+ + Oxidized-Factor-F420 + 2 Reduced-ferredoxins (rxn46892, EC 1.5.7.2)
- NADP + Reduced-Factor-F420 <=> NADPH + H+ + Oxidized-Factor-F420 (rxn48291, EC 1.5.1.40)
- Reduced-Factor-F420 + (2S)-4-propyl-2,3-dihydro-1H-pyrrole-2-carboxylate <=> 4-propyl-L-proline + Oxidized-Factor-F420 (rxn57985)
- H+ + Reduced-Factor-F420 + (2S)-4-propylidene-2,3-dihydropyrrole-2-carboxylate <=> Oxidized-Factor-F420 + (2S)-4-propylidenepyrrolidine-2-carboxylate (rxn59228)
- H+ + Reduced-Factor-F420 + (2S)-4-propylidene-2,3-dihydropyrrole-2-carboxylate <=> Oxidized-Factor-F420 + (2S)-4-propyl-2,3-dihydro-1H-pyrrole-2-carboxylate (rxn59510)